Type: protein
Organism: Homo sapiens

Curated causal relations that act on it:
1. FYN (Tyrosine-protein kinase Fyn) up-regulates the activity of [this protein] by phosphorylation at Tyr60 (SGDKDHLySTVCKPR).
  Evidence (PMID 10838081; Chlorocebus aethiops): Hic-5 is a CAKbeta-binding protein localized at focal adhesions. Here we show that overexpression of CAKbeta or Fyn, but not FAK, enhanced the tyrosine phosphorylation of coexpressed Hic-5 in COS-7 cells. The Y60F mutant of Hic-5 was not phosphorylated, and Hic-5 phosphorylated on tyrosine 60 was bound specifically to the SH2 domain of Csk. Specific phosphorylation of Hic-5 by CAKbeta and Fyn may activate a signaling pathway mediated by Hic-5.
2. PTK2B (Protein-tyrosine kinase 2-beta) up-regulates the activity of [this protein] by phosphorylation at Tyr60 (SGDKDHLySTVCKPR).
  Evidence (PMID 10838081; Chlorocebus aethiops): Hic-5 is a CAKbeta-binding protein localized at focal adhesions. Here we show that overexpression of CAKbeta or Fyn, but not FAK, enhanced the tyrosine phosphorylation of coexpressed Hic-5 in COS-7 cells. The Y60F mutant of Hic-5 was not phosphorylated, and Hic-5 phosphorylated on tyrosine 60 was bound specifically to the SH2 domain of Csk. Specific phosphorylation of Hic-5 by CAKbeta and Fyn may activate a signaling pathway mediated by Hic-5.

Regulated entity: TGFB1I1
Identifier: O43294
Protein name: Transforming growth factor beta-1-induced transcript 1 protein